KLF13 (Homo sapiens): relations recorded in PhosphoSitePlus

KLF13 has its phosphorylation controlled by MAPK9 [PMID 24782546, 37029927].